Organism: Homo sapiens
Source: CollecTRI2 (part 1 of 4)
Regulator class: transcription cofactor
Content: signed links from curated resources and from text mining of abstracts (ExTRI2); counts in brackets are statements of an increase or a decrease

Activated targets (1094):
- ABCB1: ExTRI2, TFactS (53 up, 4 down); PMID 12154096, 10987283, 15592430, 25968898, 33723262, 22823957, 28340578, 22460269 and 49 more
- ABCB4: ExTRI2 (3 up, 0 down); PMID 18624906, 27895309, 22998451
- ABCB5: ExTRI2 (4 up, 0 down); PMID 31107974, 31595650
- ABCC1: ExTRI2 (3 up, 1 down); PMID 29747752, 33476627, 32102932, 36172687
- ABCC2: ExTRI2 (4 up, 1 down); PMID 33953166, 29747752, 34097426, 27895309, 38191448, 35750753
- ABCC3 (ATP binding cassette subfamily C member 3): ExTRI2 (2 up, 1 down); PMID 35606602, 27709738, 36381312
- ABCC4: ExTRI2 (2 up, 0 down); PMID 27895309, 21615622
- ABCC9: ExTRI2; PMID 36711918, 32382014, 37873566
- ABCD2: ExTRI2 (3 up, 0 down); PMID 23437103, 24239766
- ABCG2: ExTRI2 (7 up, 2 down); PMID 33738259, 28639895, 29416017, 36437206, 28340578, 27501171, 35979255, 26122848 and 4 more
- ACAN: ExTRI2 (5 up, 3 down); PMID 20533544, 21968810, 19795391, 37132309, 35858798, 18767925, 26105025, 22151902 and 1 more
- ACHE: ExTRI2; PMID 28607150
- ACTA1: ExTRI2 (11 up, 0 down); PMID 32566651, 32617660, 22241478, 26392741, 18346908, 28606794, 22854509, 28302418 and 6 more
- ACTA2: ExTRI2 (6 up, 0 down); PMID 32516943, 34130288, 35062862, 28270411, 34107237, 24747916
- ACTG2: ExTRI2 (3 up, 0 down); PMID 30710617, 28277542, 23881674, 27787561
- ACVRL1: ExTRI2; PMID 37743483
- ADAM10: ExTRI2 (4 up, 0 down); PMID 22423111, 17699774, 34227224
- ADAM12: ExTRI2; PMID 37758102
- ADAMTS12: ExTRI2; PMID 30903650
- ADAMTS4 (ADAM metallopeptidase with thrombospondin type 1 motif 4): ExTRI2 (3 up, 1 down); PMID 32330138, 31362725, 32742408, 22151902
- ADAMTS5: ExTRI2 (8 up, 2 down); PMID 22422036, 24257023, 22513174, 37468759, 31362725, 32742408, 35484291, 36775427 and 4 more
- ADAMTS7: ExTRI2; PMID 30903650
- ADGRG2: TFactS; PMID 12782598
- AGTRAP: ExTRI2; PMID 24087794
- AHR: ExTRI2 (7 up, 2 down); PMID 23174221, 15059908, 25228302, 31675361, 35131873, 26259606, 21498875, 22300019 and 1 more
- AKAP13: TFactS; PMID 12782598
- AKR1B10: ExTRI2; PMID 26516929
- AKT1: ExTRI2, TFactS (23 up, 4 down); PMID 15888491, 21720709, 21391741, 25646597, 26025205, 24888449, 25745998, 19696224 and 19 more
- AKT2: ExTRI2, Pavlidis2021 (3 up, 1 down); PMID 21636708, 19958059, 26711268, 36122209
- ALCAM: ExTRI2; PMID 24491301
- ALDH1A1: ExTRI2, TFactS (4 up, 0 down); PMID 12782598, 24954508, 26398662, 27836546, 33797754, 29786110, 27891591, 32971893 and 1 more
- ALDH1A3: ExTRI2; PMID 33764154
- ALDH1B1: ExTRI2; PMID 25950950
- ALDH3A2: ExTRI2, TFactS (3 up, 0 down); PMID 12782598, 30282636
- ALPL: ExTRI2; PMID 27375483
- ALPP: ExTRI2 (8 up, 0 down); PMID 26747727, 18375202, 16869729, 22288815, 32720112, 28648006, 18294945, 22506014
- AMHR2: ExTRI2, TFactS (3 up, 0 down); PMID 12724325, 16551644, 20805501
- ANPEP: ExTRI2; PMID 37941056
- ANXA2: ExTRI2 (3 up, 0 down); PMID 34347084, 31695759, 38053379
- ANXA3: ExTRI2; PMID 24718323
- APCDD1: ExTRI2, TFactS (3 up, 0 down); PMID 12384519, 16575872, 15465500, 33665890
- APELA: ExTRI2; PMID 35610201
- APEX1: ExTRI2 (2 up, 0 down); PMID 27261482, 27042933
- APLN: ExTRI2 (3 up, 0 down); PMID 21821917, 31410213, 34658910
- APOD: TFactS; PMID 12782598
- AQP2 (aquaporin 2): ExTRI2 (7 up, 0 down); PMID 25520007, 37855039, 26984496, 28298358, 33868005
- AQP5: ExTRI2 (3 up, 0 down); PMID 35538066
- AR: ExTRI2, TRRUST, TFactS (26 up, 2 down); PMID 16141201, 16474850, 15514031, 31761932, 10987273, 35634973, 31069844, 17691963 and 20 more
- AREG: ExTRI2 (6 up, 1 down); PMID 23285165, 16685431, 31298420, 20610534
- ARHGAP26: TFactS; PMID 15592430
- ARHGEF28: ExTRI2; PMID 35054411
- ARL4A: TFactS; PMID 12782598
- ARL4C: ExTRI2 (8 up, 0 down); PMID 25486429, 28053143, 27835592, 34622442, 37098842, 33194732, 35774359
- ASB16: ExTRI2; PMID 32058219
- ASCL2: ExTRI2 (7 up, 2 down); PMID 24467841, 8859347, 29675490, 30017821, 37326327, 33109217, 30952711, 16568095 and 5 more
- ASNS: TFactS; PMID 16132617
- ASPM: ExTRI2; PMID 35387319
- ATF3: ExTRI2 (4 up, 1 down); PMID 29966001, 36156012, 34728784, 29786110, 36657605
- ATG9B (autophagy related 9B): ExTRI2; PMID 32943609
- ATL1 (atlastin GTPase 1): ExTRI2; PMID 21832980
- ATOH1: ExTRI2, Pavlidis2021 (9 up, 3 down); PMID 19864427, 24806673, 21205878, 27559308, 27551331, 33770497
- ATP6AP2: ExTRI2 (3 up, 1 down); PMID 25747895, 33868005, 26984496, 28270411, 30555158
- AURKA: ExTRI2 (4 up, 1 down); PMID 19652203, 25313256, 27196755, 28260026
- AXIN2: ExTRI2, TFactS, NTNU Curated, Pavlidis2021 (113 up, 30 down); PMID 11809809, 11940574, 11809808, 12711682, 15473860, 24447505, 22615875, 33287648 and 216 more
- BAMBI: ExTRI2, TFactS (11 up, 0 down); PMID 14660579, 12782598, 24798646, 27909336, 15240101, 19328798, 36932115, 29786110 and 3 more
- BCAT2: ExTRI2; PMID 37744383
- BCL2: ExTRI2, TFactS (42 up, 6 down); PMID 17404573, 12782598, 16288908, 33738259, 18407748, 25251028, 28770967, 17415780 and 48 more
- BCL2L1 (BCL2 like 1): ExTRI2, TFactS (18 up, 1 down); PMID 16339534, 26860078, 35891449, 17341189, 33170418, 25016096, 19047049, 20631314 and 5 more
- BCL2L2: ExTRI2, TFactS, Pavlidis2021 (5 up, 0 down); PMID 19124064
- BCL6: ExTRI2 (2 up, 0 down); PMID 31586036
- BCL9 (BCL9 transcription coactivator): ExTRI2 (4 up, 0 down); PMID 33974352, 34277614, 31112718, 28074862, 25903395, 28090074, 35027586
- BCL9L: ExTRI2; PMID 24913975, 33117820, 36272469
- BCRP1: ExTRI2; PMID 25643607, 25279168
- BDNF: ExTRI2 (9 up, 3 down); PMID 30139740, 28560687, 35949547, 34842314, 35427020, 32354292, 35540064, 31325596 and 1 more
- BGLAP: ExTRI2, NTNU Curated (15 up, 4 down); PMID 12551949, 25468367, 19175684, 32629979, 22288815, 33981975, 28239825, 32720112 and 12 more
- BIK (BCL2 interacting killer): TFactS; PMID 15592430
- BIRC3: ExTRI2; PMID 32606304
- BIRC5: ExTRI2, TRRUST, TFactS (23 up, 3 down); PMID 19662654, 19778454, 11517919, 16288908, 17005722, 25934441, 21963849, 12885482 and 24 more
- BIRC7: ExTRI2, TFactS (2 up, 0 down); PMID 17660948
- BMI1: ExTRI2 (2 up, 0 down); PMID 24911876, 28593132, 22170051, 25658419, 25480918, 28543447, 30286469
- BMP1: ExTRI2 (4 up, 0 down); PMID 14660579, 23396188, 24798646, 37227110, 16007344
- BMP2: ExTRI2, TFactS (17 up, 2 down); PMID 15579438, 29148101, 23032104, 36501304, 24586576, 32629979, 22128028, 19141668 and 10 more
- BMP4: ExTRI2, TFactS (14 up, 10 down); PMID 12782598, 15907834, 10601040, 12019147, 26443636, 29148101, 22521772, 34585526 and 22 more
- BRCA1: ExTRI2; PMID 33660437
- BRI3: ExTRI2; PMID 20538055, 30983867
- BRMS1L: ExTRI2 (2 up, 0 down); PMID 23211523
- BTF3P11: ExTRI2; PMID 27904668, 27154288
- BTG3 (BTG anti-proliferation factor 3): ExTRI2; PMID 27791078
- BTRC: ExTRI2, TFactS (6 up, 1 down); PMID 15473860, 10882123, 25601154, 11850814, 18343708, 26990689, 19106159
- CA9: ExTRI2 (2 up, 0 down); PMID 24260469
- CACNA1G: ExTRI2, GOA (4 up, 0 down); PMID 23157480, 20371816
- CACYBP: ExTRI2; PMID 21854069
- CALR: ExTRI2 (2 up, 0 down); PMID 34706936, 35074924
- CAMP: ExTRI2; PMID 29463067
- CAPN2: TFactS; PMID 12907606
- CARD16: ExTRI2; PMID 35610201
- CARD9: ExTRI2; PMID 34769321
- CASC15: ExTRI2; PMID 32285705
- CCL18: ExTRI2; PMID 28260916
- CCL2: ExTRI2, TFactS (16 up, 0 down); PMID 16003740, 32956565, 34345015, 30970512, 37059724, 26014148, 32991950, 32830537 and 4 more
- CCL20: ExTRI2 (2 up, 0 down); PMID 32596949, 32027380
- CCL28: ExTRI2 (3 up, 0 down); PMID 32156780, 35837811, 36765047, 33658305
- CCL5: ExTRI2 (3 up, 0 down); PMID 23641195, 26363360
- CCL8: ExTRI2; PMID 31683769
- CCN2: ExTRI2, TFactS, Pavlidis2021 (15 up, 1 down); PMID 12200448, 20571031, 30268161, 27662578, 26894649, 27351373, 20299474, 15496414 and 12 more
- CCN4: ExTRI2, TFactS, SIGNOR (23 up, 0 down); PMID 12154096, 10716946, 17593496, 30805937, 29889892, 34330284, 18723514, 23316072 and 27 more
- CCN5 (cellular communication network factor 5): ExTRI2, TFactS (3 up, 0 down); PMID 12154096, 16908522, 21849527, 27420729, 34328678, 22110662
- CCNA1: ExTRI2; PMID 23955570, 24002705
- CCND1: ExTRI2, TRRUST, TFactS, SIGNOR, Pavlidis2021 (664 up, 71 down); PMID 17109766, 20300972, 16628468, 18679417, 19662654, 19778454, 15592430, 12782598 and 1075 more
- CCND2 (cyclin D2): ExTRI2 (8 up, 5 down); PMID 17043650, 27157136, 32039194, 11959819, 24481495, 21963849, 17519332, 24534551 and 9 more
- CCND3: ExTRI2, TFactS (3 up, 0 down); PMID 14557550, 32039194, 25824139, 28895255, 27563828
- CCNE1: ExTRI2 (3 up, 0 down); PMID 23428420, 15327767, 31196256, 21704622
- CCNE2: ExTRI2; PMID 23955570, 16254206
- CCNG1: ExTRI2; PMID 15885260
- CCR2: ExTRI2 (2 up, 0 down); PMID 31501414
- CCT3: ExTRI2; PMID 33072568
- CCT5 (chaperonin containing TCP1 subunit 5): ExTRI2; PMID 37353110
- CD14: TFactS; PMID 15642117
- CD24: ExTRI2 (3 up, 1 down); PMID 24500912, 27203385, 26398277, 32313104, 34712602, 29316250
- CD274: ExTRI2 (38 up, 9 down); PMID 35034965, 36513141, 31865764, 32860047, 37496925, 37316937, 31741753, 34167064 and 28 more
- CD4: ExTRI2, TFactS (11 up, 0 down); PMID 16585583, 20631314
- CD44: ExTRI2, TRRUST, TFactS (46 up, 6 down); PMID 17724465, 12782598, 10027409, 18483247, 23428420, 21678082, 21284870, 19383367 and 75 more
- CD47: ExTRI2 (2 up, 0 down); PMID 29463646
- CD55: ExTRI2; PMID 36271172
- CD59: ExTRI2; PMID 36271172
- CD70: ExTRI2 (2 up, 0 down); PMID 37436718
- CDC25A: ExTRI2 (6 up, 1 down); PMID 32911761, 24166495, 17569795, 22287118, 27485204, 36627782
- CDC25C: ExTRI2; PMID 30305648, 26176019, 25755281
- CDC42: ExTRI2 (3 up, 0 down); PMID 36977438, 33300673, 33689044, 12531901
- CDC6 (cell division cycle 6): TFactS; PMID 16132617
- CDH2: ExTRI2 (17 up, 4 down); PMID 36198204, 33982789, 32427396, 35500674, 28602980, 21035499, 27277835, 37186433 and 18 more
- CDH3: ExTRI2, TFactS (4 up, 0 down); PMID 17292359
- CDH5: ExTRI2 (7 up, 1 down); PMID 28450349, 23168683, 25550365, 26266404, 34320274, 10428027, 35615279, 35461824 and 1 more
- CDK20: ExTRI2; PMID 21747169
- CDK4: ExTRI2 (5 up, 1 down); PMID 36315912, 25646597, 34733367, 25199964, 22710759, 28717243, 11212250
- CDK6 (cyclin dependent kinase 6): ExTRI2; PMID 29283884
- CDK8: ExTRI2 (2 up, 0 down); PMID 26210065, 31949128
- CDKN2A: ExTRI2 (9 up, 8 down); PMID 17468517, 18951899, 18353136, 18006687, 35150661, 15111320, 31929745, 32765756 and 6 more
- CDX1: ExTRI2, TFactS, NTNU Curated (11 up, 1 down); PMID 11997022, 12446687, 10934025, 12242722, 17237808, 31868807, 21393996, 15215241
- CDX2: ExTRI2, NTNU Curated (7 up, 2 down); PMID 17468517, 24284205, 18655789, 23843312, 36959122, 26108805, 33109187
- CDX4: ExTRI2, TFactS (4 up, 0 down); PMID 16309666, 23038246, 27340869
- CEACAM1: ExTRI2, TFactS; PMID 12782598, 34656562
- CEACAM5: TFactS; PMID 15890249
- CEACAM6: TFactS; PMID 15890249
- CEBPE: ExTRI2; PMID 36672256
- CEMIP: ExTRI2 (8 up, 1 down); PMID 24573670, 34680448, 21772334, 29915160, 29505302, 34608265, 34728784, 34156672 and 1 more
- CHD6: ExTRI2; PMID 36473865
- CHEK2: ExTRI2; PMID 32993749
- CHRNA7: ExTRI2 (2 up, 0 down); PMID 34708522, 23842742
- CKM: ExTRI2 (2 up, 0 down); PMID 31097718
- CKS2: ExTRI2 (3 up, 0 down); PMID 26156959, 30129142
- CLASP2 (cytoplasmic linker associated protein 2): ExTRI2; PMID 25265211
- CLDN1: ExTRI2, NTNU Curated (9 up, 3 down); PMID 22719836, 24535143, 19060929, 28522609, 11939410, 19284991, 37819429, 18711353 and 8 more
- CLDN2: ExTRI2, TRRUST, TFactS, SIGNOR (7 up, 0 down); PMID 14751232, 29023813, 18711353
- CLDN5: ExTRI2 (4 up, 6 down); PMID 24522189, 22285407, 24028293, 29233846, 21705496, 33106900, 38178152, 25853911 and 3 more
- CLIC4: ExTRI2; PMID 35159339
- CLU: ExTRI2; PMID 22100846, 23838317
- CMTM6: ExTRI2; PMID 31771985
- CNN2: TFactS; PMID 12782598
- CNR2: ExTRI2; PMID 33152447
- COL11A1: ExTRI2 (2 up, 0 down); PMID 37509222, 11707154
- COL1A1 (collagen type I alpha 1 chain): ExTRI2 (10 up, 0 down); PMID 25090092, 19814765, 25550793, 25062891, 28302418, 32516943, 31566128, 36873374 and 1 more
- COL3A1: ExTRI2 (2 up, 1 down); PMID 29377229, 28959037
- COPS5 (COP9 signalosome subunit 5): ExTRI2, Pavlidis2021 (6 up, 0 down); PMID 18593980, 21935931, 17914096
- CORIN: ExTRI2; PMID 21098273
- CPT1A: ExTRI2; PMID 29343435
- CRABP2: ExTRI2; PMID 18805411
- CRAT: TFactS; PMID 12782598
- CREB1: ExTRI2; PMID 29386853, 31771658
- CREBBP: ExTRI2; PMID 37353110
- CRIPTO: TFactS; PMID 17291450
- CRP: ExTRI2 (4 up, 0 down); PMID 17704137, 19358846
- CRYBG1 (crystallin beta-gamma domain containing 1): TFactS; PMID 12782598
- CS: ExTRI2; PMID 19000719
- CSF2 (colony stimulating factor 2): ExTRI2; PMID 26688275
- CSF3: ExTRI2 (2 up, 0 down); PMID 25639867
- CSF3R: ExTRI2 (2 up, 0 down); PMID 32822472, 36672256
- CSNK1A1: ExTRI2 (2 up, 0 down); PMID 22350414, 23547709
- CSNK1D: ExTRI2; PMID 25880337
- CSNK2A2: ExTRI2; PMID 20514431
- CSNK2B: ExTRI2; PMID 33526068
- CST4: TFactS; PMID 12782598
- CT45A2: ExTRI2; PMID 31322286
- CTH: ExTRI2; PMID 32369448, 35012644, 25193114
- CTHRC1: ExTRI2; PMID 23703614
- CTLA4: ExTRI2; PMID 18563180, 29786110
- CTNNA2: ExTRI2, TFactS; PMID 12782598, 31131404
- CTNND2: ExTRI2, TFactS (2 up, 0 down); PMID 12782598, 20074565
- CTSB: ExTRI2; PMID 32727598
- CTSD: ExTRI2; PMID 31497251
- CXCL10: ExTRI2; PMID 29140564
- CXCL12: ExTRI2, TFactS (3 up, 1 down); PMID 16132617, 28246405, 29217140, 31006667
- CXCL2 (C-X-C motif chemokine ligand 2): ExTRI2; PMID 23641195
- CXCL8: ExTRI2, TFactS (18 up, 4 down); PMID 16132617, 12200448, 32034308, 19173296, 26123998, 32818703, 23744067, 12466281 and 9 more
- CXCR4: ExTRI2 (6 up, 1 down); PMID 34674740, 33671498, 28246405, 24141785, 28260916, 29386089, 33841670, 25955111 and 2 more
- CYP11B2: ExTRI2; PMID 24087794
- CYP19A1: ExTRI2 (5 up, 0 down); PMID 16895991, 19176883, 28709873, 20371632, 34749236, 37047797
- CYP1A1: ExTRI2 (8 up, 5 down); PMID 21602191, 23174221, 21498875, 25805023, 27559173, 34403729, 25934798, 34726355
- CYP1A2: ExTRI2 (2 up, 1 down); PMID 16557553, 25228302, 26259606, 23479080
- CYP1B1: ExTRI2 (2 up, 1 down); PMID 21602191, 27559173, 36518674, 34403729
- CYP21A2: ExTRI2 (4 up, 1 down); PMID 20030591, 16557553, 15471898, 27559173, 24087794
- CYP24A1: TFactS; PMID 12782598
- CYP26A1: ExTRI2, TFactS (2 up, 1 down); PMID 16885356, 26747727, 37944525
- CYP2B6: ExTRI2, TFactS (2 up, 0 down); PMID 15471898, 25824487
- CYP2E1: ExTRI2 (6 up, 1 down); PMID 25228302, 25270420, 27153753, 26259606, 30976847, 37398564, 29059455, 16557553 and 3 more
- DACH1: ExTRI2; PMID 32495886, 28927149
- DAZL: ExTRI2; PMID 34985827
- DBH (dopamine beta-hydroxylase): TFactS; PMID 12782598
- DCLK1: ExTRI2 (2 up, 0 down); PMID 29254234, 35943255
- DCLK2: ExTRI2; PMID 36477947
- DCT: ExTRI2, TFactS (3 up, 0 down); PMID 12032083, 25040700, 16146765, 35641396, 19067970, 22427932
- DDIAS: ExTRI2; PMID 27412911
- DDX17: TFactS; PMID 12782598
- DDX5: ExTRI2 (3 up, 0 down); PMID 25499975
- DEFA5: ExTRI2, TFactS (2 up, 0 down); PMID 12782598, 19269007, 24994854
- DEFA6: ExTRI2 (2 up, 0 down); PMID 26891258, 24994854
- DEK: ExTRI2 (2 up, 0 down); PMID 33232276, 24954505
- DEPTOR: ExTRI2; PMID 29666061
- DES: ExTRI2 (2 up, 0 down); PMID 30770219, 21832980, 29069662
- DIO2: TFactS; PMID 12782598
- DIO3: ExTRI2; PMID 23091169
- DIRAS3: ExTRI2; PMID 25339197
- DISC1: ExTRI2; PMID 30651970
- DIXDC1: ExTRI2; PMID 23667667, 29462209
- DLG4: ExTRI2; PMID 35068466, 33548298, 29967987
- DLK1: ExTRI2; PMID 25681392, 19661059, 37603466, 23091169, 17581254
- DLL1: ExTRI2, TFactS (3 up, 0 down); PMID 15545629, 18045842
- DLL4: ExTRI2 (10 up, 0 down); PMID 27758766, 20627076, 31335323, 28695891, 21212269, 31598898, 37000875
- DLX3: ExTRI2; PMID 25530217
- DLX5: ExTRI2 (3 up, 0 down); PMID 23487315, 33002480, 35840414
- DMP1 (dentin matrix acidic phosphoprotein 1): ExTRI2, TFactS (4 up, 1 down); PMID 19213727, 31260814, 20185965, 36691857, 30089027, 35880348
- DMRTA2: ExTRI2; PMID 23056351
- DNAH8: ExTRI2; PMID 25649741
- DNMT1: ExTRI2, TFactS; PMID 12538344, 25349215
- DPEP1: TFactS; PMID 12782598
- DSG2: ExTRI2 (3 up, 1 down); PMID 35392784, 36375513
- DSPP: ExTRI2 (5 up, 0 down); PMID 30570432, 29741358, 33113116, 30089027
- DUSP14: ExTRI2; PMID 36878899
- DUSP6 (dual specificity phosphatase 6): ExTRI2, TFactS (2 up, 0 down); PMID 15592430, 23089536
- DVL1: ExTRI2 (6 up, 0 down); PMID 24143235, 30026867, 34288405, 33131309, 26271413, 30041403, 25353064, 35300988 and 3 more
- DVL2: ExTRI2 (17 up, 0 down); PMID 32147424, 21146546, 33131309, 29916529, 30386554, 19920076, 20627088, 29760376 and 8 more
- DVL3: ExTRI2 (3 up, 0 down); PMID 34328678, 31421821, 25847080, 35576835, 20627088, 21491080, 23318137
- DYNC1I1: TFactS; PMID 15592430
- DYNLT3: ExTRI2; PMID 33772156
- E2F1: ExTRI2, TFactS, Pavlidis2021 (7 up, 2 down); PMID 19900401, 17404573, 25934441, 25970706, 27525972
- ECM1 (extracellular matrix protein 1): TFactS; PMID 12782598, 15642117
- ECT2 (epithelial cell transforming 2): ExTRI2 (3 up, 0 down); PMID 31780774, 24198276, 36355210
- EDA: ExTRI2 (2 up, 0 down); PMID 12039047, 21652647, 15013427
- EDAR: ExTRI2 (2 up, 0 down); PMID 19619491, 22434869
- EDN1: ExTRI2, TFactS, Pavlidis2021 (15 up, 0 down); PMID 15558022, 16291872, 28708138, 25377471, 23208497, 22998451, 29569797, 29786110 and 1 more
- EDN2: ExTRI2; PMID 23009755
- EDN3: ExTRI2, TFactS (2 up, 0 down); PMID 12782598, 31820855, 16575872
- EDNRA: ExTRI2; PMID 16575872
- EDNRB: ExTRI2; PMID 23009755
- EEF1A2: ExTRI2; PMID 33472046
- EFEMP2: ExTRI2; PMID 27157136
- EFNA1: ExTRI2; PMID 23822752
- EGFL7: ExTRI2; PMID 27725228
- EGFR: ExTRI2 (14 up, 2 down); PMID 27208794, 16012954, 22493441, 12878043, 32705152, 27713156, 20969832, 31960967 and 12 more
- EGLN3: ExTRI2; PMID 37744383
- EGR1: ExTRI2 (2 up, 0 down); PMID 35855613, 21297666, 23838317
- EGR2: ExTRI2; PMID 29215941
- EMP1: TFactS; PMID 12154096
- EMX1: ExTRI2; PMID 15708565
- EMX2: ExTRI2, TFactS (6 up, 0 down); PMID 17693601, 16495310, 15708565, 32708917
- EN1: ExTRI2 (3 up, 0 down); PMID 12397090, 29650976
- EN2 (engrailed homeobox 2): ExTRI2, TFactS; PMID 10495268, 11367680
- ENAH: ExTRI2, Pavlidis2021 (5 up, 0 down); PMID 22615875, 26956036
- ENAM: ExTRI2, Pavlidis2021 (2 up, 0 down); PMID 20599763
- ENC1: ExTRI2, TFactS (5 up, 0 down); PMID 11691783, 17395983, 21565795
- ENG: ExTRI2; PMID 30239775
- ENO1: ExTRI2; PMID 26035385
- ENPP2 (ectonucleotide pyrophosphatase/phosphodiesterase 2): ExTRI2, TFactS (3 up, 0 down); PMID 15592430, 15642117, 31805399, 22314276
- ENTREP1 (endosomal transmembrane epsin interactor 1): TFactS; PMID 12782598
- EP300: ExTRI2; PMID 18798221
- EPB41L4A: ExTRI2, TFactS (2 up, 0 down); PMID 10874211, 31942185
- EPCAM: ExTRI2, TFactS (18 up, 2 down); PMID 18006828, 35805009, 32025612, 19401692, 33069797, 23576466, 33760350, 33443517 and 9 more
- EPHA2: ExTRI2; PMID 29273006
- EPHA4: ExTRI2; PMID 30097457
- EPHB2: ExTRI2, TFactS (6 up, 3 down); PMID 12408869, 16288001, 17708598, 17906625, 17295683, 16272170, 19366806, 17395983 and 6 more
- EPHB3: ExTRI2, TFactS (4 up, 1 down); PMID 12782598, 12408869, 17906625, 27333864, 21393996, 33635162, 24707046
- EPHB4: ExTRI2; PMID 19366806, 21393996
- ERBB2: ExTRI2; PMID 23720052, 30955235
- ERBB3: ExTRI2; PMID 33669586
- ERG: ExTRI2; PMID 21968810
- ERVW-1: ExTRI2 (3 up, 0 down); PMID 28112190
- ESR1 (estrogen receptor 1): ExTRI2 (7 up, 3 down); PMID 24212942, 24036252, 37197086, 16497810, 29030155, 21642474, 32749219, 36174113
- ESRRB: ExTRI2; PMID 26938105, 33127892
- ETV4: ExTRI2; PMID 14976201
- ETV5: TFactS; PMID 15592430
- EYA1: ExTRI2; PMID 20503367
- EYA2: ExTRI2; PMID 23460868
- EZH2: ExTRI2 (3 up, 1 down); PMID 33559868, 32022326, 32025238, 27129219, 27890434, 31861131, 33107235, 31842978
- F13A1: TFactS; PMID 12782598
- FABP5: ExTRI2; PMID 18805411
- FANCD2: ExTRI2; PMID 33660437
- FAP: ExTRI2; PMID 32382110, 37614665
- FARP2: ExTRI2; PMID 27302880
- FASLG (Fas ligand): ExTRI2 (4 up, 0 down); PMID 22022540, 23698793, 24401839
- FBXO32: ExTRI2; PMID 29717119
- FERMT2: ExTRI2 (3 up, 1 down); PMID 25755281, 30305648, 36480537, 26176019
- FGD5: ExTRI2; PMID 34568091
- FGF1: ExTRI2; PMID 25174399
- FGF10: ExTRI2 (4 up, 1 down); PMID 21985786, 30696710, 25693510, 31900217, 30970537, 36509141
- FGF16: ExTRI2 (2 up, 0 down); PMID 24253043
- FGF18: ExTRI2, TFactS, Pavlidis2021 (9 up, 0 down); PMID 14559787, 17158875, 19060929, 16077960, 29242604, 27018594, 29157820, 16940750 and 2 more
- FGF2: ExTRI2 (7 up, 0 down); PMID 28217097, 27112840, 24944688, 36050404, 35408582, 30469488, 23822752
- FGF20: ExTRI2, TFactS (7 up, 0 down); PMID 15592430, 17873379, 17568183, 15944804, 17634527, 31164916, 16077960, 26049140 and 5 more
- FGF21: ExTRI2 (4 up, 0 down); PMID 28217097, 29434695, 37926157
- FGF3: ExTRI2 (2 up, 0 down); PMID 19631205, 21070765, 20945346
- FGF4: ExTRI2; PMID 25903395
- FGF7: ExTRI2 (3 up, 0 down); PMID 35408582, 28259909, 26060936
- FGF8: ExTRI2 (15 up, 1 down); PMID 20532162, 19906864, 19429790, 20043884, 18635608, 21070765, 20682331, 24424161 and 7 more
- FGF9: ExTRI2, TFactS (1 up, 1 down); PMID 12782598, 16452189, 23295859
- FGFBP1: ExTRI2; PMID 14678957, 32747434, 33665890
- FGFR2 (fibroblast growth factor receptor 2): ExTRI2 (2 up, 0 down); PMID 10553924, 19559694
- FHL1: ExTRI2 (2 up, 0 down); PMID 22367176
- FLT4: ExTRI2; PMID 31533473
- FMOD: ExTRI2 (2 up, 0 down); PMID 31824307
- FN1: ExTRI2, TFactS (42 up, 5 down); PMID 10409747, 30298654, 21527747, 25411386, 26392741, 19297557, 20011538, 30770219 and 41 more
- FOS: ExTRI2 (5 up, 0 down); PMID 26223925, 27003605, 22108803, 22151902, 19818801, 27131348, 12800193, 32259602
- FOSL1: ExTRI2, TFactS (21 up, 1 down); PMID 9990071, 11345525, 18055543, 15203747, 12209953, 10647780, 10617280, 17699760 and 12 more
- FOSL2 (FOS like 2, AP-1 transcription factor subunit): ExTRI2 (2 up, 0 down); PMID 32548260, 37042252
- FOXA1: ExTRI2; PMID 24213532, 33669586, 34991620
- FOXC1: ExTRI2; PMID 19782461
- FOXC2: ExTRI2 (4 up, 0 down); PMID 30332639, 27313318, 36742198, 27418286
- FOXG1: ExTRI2; PMID 32708917
- FOXJ1: ExTRI2; PMID 18723525
- FOXL2: ExTRI2 (2 up, 0 down); PMID 35309143, 33665890, 34749236
- FOXM1: ExTRI2 (8 up, 1 down); PMID 36997114, 26223925, 24993031, 26621583, 31485660, 37605580, 38025523, 28588757 and 1 more
- FOXN1: ExTRI2, TFactS; PMID 12379851, 18480165
- FOXN3: ExTRI2; PMID 29972255
- FOXO3: ExTRI2 (5 up, 6 down); PMID 31503410, 26962686, 29421536, 21707762, 23620592, 31354246, 35358479, 22550000 and 2 more
- FOXO4: ExTRI2; PMID 34320339, 23029137
- FRAT1: ExTRI2; PMID 36153370
- FRAT2: ExTRI2 (2 up, 0 down); PMID 20514431, 36153370
- FRK (fyn related Src family tyrosine kinase): TFactS; PMID 16132617
- FRMD5: ExTRI2; PMID 28117551, 30583072
- FSCN1: ExTRI2, TFactS (4 up, 1 down); PMID 17638895, 37153687, 27787561, 28539358, 36971100, 32322668, 20131060, 32379912 and 2 more
- FSHB: ExTRI2 (6 up, 2 down); PMID 23211523, 25343272, 18218726
- FST (follistatin): ExTRI2, TRRUST, TFactS (7 up, 1 down); PMID 24667650, 15579438, 18948405, 24344199, 25949788, 26208822, 12800193
- FSTL1: ExTRI2; PMID 37920508
- FUT1: TFactS; PMID 15592430
- FUT4: ExTRI2 (3 up, 0 down); PMID 25896022, 17069792
- FUT8: ExTRI2, TFactS (7 up, 0 down); PMID 17273793, 17157329, 32710651, 34021424, 28798691
- FZD1: ExTRI2, TFactS (6 up, 1 down); PMID 15473860, 37554197, 29760376, 29042209, 26053275, 30297426, 19421142, 21898546
- FZD10: ExTRI2 (2 up, 0 down); PMID 37668416, 27391060, 25017705
- FZD2 (frizzled class receptor 2): ExTRI2, TFactS (3 up, 1 down); PMID 15473860, 16908522, 20514431, 31210284, 26418252
- FZD3: ExTRI2, TFactS (5 up, 0 down); PMID 15473860, 22506042, 25903395, 26271413, 24586847
- FZD4: ExTRI2 (6 up, 0 down); PMID 27188753, 37554197, 30386554, 31981860, 36279670, 21108734, 32822074, 34128175 and 1 more
- FZD5: ExTRI2 (4 up, 1 down); PMID 27188753, 34697900, 23610556, 29441905, 11408929
- FZD7: ExTRI2, TFactS (7 up, 1 down); PMID 15473860, 12095419, 24897117, 19655379, 24143235, 33215510, 29786110, 31396362 and 4 more
- FZD8: ExTRI2 (7 up, 1 down); PMID 27445486, 26537584, 11295046, 35038735, 35859793, 32716585, 28247840, 29441905
- G6PC1: ExTRI2; PMID 21285411
- G6PD: ExTRI2; PMID 29169374
- GAD1: TFactS; PMID 15592430, 12782598
- GADD45A: ExTRI2; PMID 17452974
- GAP43: ExTRI2 (2 up, 0 down); PMID 19833155
- GAS1 (growth arrest specific 1): ExTRI2; PMID 37533188
- GAST: ExTRI2, TFactS (8 up, 0 down); PMID 15292219, 16139800, 10953028, 11839557
- GATA2: ExTRI2 (4 up, 0 down); PMID 21876000, 25305367, 30332639
- GATA4: ExTRI2 (2 up, 0 down); PMID 28802159, 33195222
- GBX2: ExTRI2; PMID 19736322
- GCG: ExTRI2 (10 up, 1 down); PMID 33479193, 23183186, 36283558, 32076803, 26083111, 27721485, 23314611, 18258680 and 4 more
- GCK: ExTRI2; PMID 23874448
- GCM1: ExTRI2 (2 up, 0 down); PMID 22109522, 33664222, 23610556
- GDNF: ExTRI2 (5 up, 0 down); PMID 24637293, 32555682, 19794154
- GFAP: ExTRI2 (2 up, 0 down); PMID 29215941, 23009755
- GIP: ExTRI2 (4 up, 1 down); PMID 25091498, 19582394, 34935630, 27721485
- GIPR: ExTRI2; PMID 31969494
- GJA1: ExTRI2, TFactS (30 up, 6 down); PMID 11943708, 30467872, 22608743, 23843235, 19841066, 18972237, 29174980, 21754925 and 25 more
- GJA3: ExTRI2; PMID 22420773, 21093098
- GJB1: ExTRI2; PMID 15800939, 22420773
- GLB1: ExTRI2 (2 up, 0 down); PMID 14729464, 24339732, 18478098, 34069476, 18816448
- GLCE: ExTRI2, TRRUST, TFactS (6 up, 0 down); PMID 22805760, 15853773
- GLI1: ExTRI2 (13 up, 2 down); PMID 30186446, 23740243, 16786128, 28363830, 19930158, 22958837, 23026511, 24239508 and 7 more
- GLI2: ExTRI2, TRRUST, TFactS (6 up, 0 down); PMID 19797115, 25359619, 23460868, 11856745
- GLI3: ExTRI2, TFactS; PMID 18057099, 26656997, 22364277
- GLP1R (glucagon like peptide 1 receptor): ExTRI2; PMID 31900217, 31969494
- GLUL: ExTRI2, TFactS (22 up, 7 down); PMID 17006929, 32661611, 21822615, 21237236, 15563600, 31499341, 25270420, 27612942 and 43 more
- GNA13: ExTRI2; PMID 25193986, 16860319
- GNL3: ExTRI2; PMID 28849076
- GNRH1: ExTRI2 (2 up, 0 down); PMID 18218726, 32493844
- GOSR1: ExTRI2 (2 up, 0 down); PMID 21691299
- GPC3: ExTRI2 (3 up, 0 down); PMID 36551548, 29379301, 24633918, 31160489
- GPLD1 (glycosylphosphatidylinositol specific phospholipase D1): ExTRI2 (4 up, 0 down); PMID 21224347, 23898047, 20711340, 25082152
- GPT: ExTRI2; PMID 27895309
- GPX2: ExTRI2, TFactS (4 up, 0 down); PMID 12782598, 17937616, 22683372, 36725188
- GPX4: ExTRI2 (2 up, 1 down); PMID 35534546, 37847411
- GREB1: ExTRI2 (2 up, 0 down); PMID 31462641, 24212942
- GSKIP (GSK3B interacting protein): ExTRI2; PMID 32682012
- GSTM1: ExTRI2 (4 up, 2 down); PMID 21483640, 20118494
- GSTP1: ExTRI2; PMID 22708678
- HAND1: ExTRI2; PMID 33195222
- HAS2: ExTRI2 (4 up, 1 down); PMID 36358989, 30282636, 22298898
- HAVCR2: ExTRI2 (2 up, 0 down); PMID 32596147, 32313104
- HBEGF (heparin binding EGF like growth factor): ExTRI2; PMID 32322668
- HDAC2: ExTRI2; PMID 29531362
- HDAC6: ExTRI2; PMID 25150829
- HDGF: ExTRI2; PMID 26296979

Regulator: CTNNB1 (catenin beta 1)
